Relations of Homo sapiens H3-3B in PhosphoSitePlus, through Pathway Commons

H3-3B has its phosphorylation controlled by AURKB [PMID 10464286, 11350965, 11856369, 12082625, 12789343, 12805238 and 21 more]; CHEK1 [PMID 15851689, 16185088, 19407812, 21712546, 21983960, 25159151 and 3 more]; DYRK1B [PMID 10644696, 20860994, 23186163, 24719451, 25814448]; DYRK2 [PMID 10644696, 20860994, 23186163, 24719451, 25814448]; DYRK3 [PMID 10644696, 20860994, 23186163, 24719451, 25814448]; FYN [PMID 10464286, 12789343, 12805238, 12912980, 14583461, 14722118 and 8 more]; PRKACA [PMID 10464286, 12789343, 12805238, 12912980, 14583461, 14722118 and 16 more].